TG101209
Oryctolagus cuniculus, Comparative Toxicogenomics Database, MeSH C522865

Interactions in context:
- [TG101209 co-treated with PRL protein] inhibits the reaction [Promegestone results in increased phosphorylation of HLTF protein] (PMID 20562009)
